Kinetic measurements of one enzymatic reaction
Bacillus cereus: phospholipase C (EC 3.1.4.3), plc (P09598). Source: Altering substrate specificity of phosphatidylcholine-preferring phospholipase C of Bacillus cereus by random mutagenesis of the headgroup binding site (PMID 12578373).
  - forward direction
  values for wildtype, pH 7.3, 37.0 °C: kcat/Km(Phosphatidylserine) 1.15e+04 M^-1 s^-1
  values for mutant E4G, pH 7.3, 37.0 °C: kcat/Km(Phosphatidylserine) 4.04e+04 M^-1 s^-1
  values for mutant E4K/Y56V, pH 7.3, 37.0 °C: kcat/Km(Phosphatidylserine) 2.16e+04 M^-1 s^-1
  values for mutant Y56L/F66L, pH 7.3, 37.0 °C: kcat/Km(Phosphatidylserine) 100 M^-1 s^-1
  values for mutant Y56T/F66P, pH 7.3, 37.0 °C: kcat/Km(Phosphatidylserine) 250 M^-1 s^-1
  values for mutant E4Q/Y56T/F66Y, pH 7.3, 37.0 °C: kcat/Km(Phosphatidylserine) 3.09e+04 M^-1 s^-1
  values for mutant E4P/Y56S/F66N, pH 7.3, 37.0 °C: kcat/Km(Phosphatidylserine) 5800 M^-1 s^-1
  values for mutant E4R/Y56S/F66N, pH 7.3, 37.0 °C: kcat/Km(Phosphatidylserine) 4200 M^-1 s^-1
  values for mutant E4D/Y56D/F66N, pH 7.3, 37.0 °C: kcat/Km(Phosphatidylserine) 500 M^-1 s^-1
  values for mutant E4G/Y56T/F66N, pH 7.3, 37.0 °C: kcat/Km(Phosphatidylserine) 2300 M^-1 s^-1
  values for mutant E4G/Y56I/F66N, pH 7.3, 37.0 °C: kcat/Km(Phosphatidylserine) 2300 M^-1 s^-1
  values for mutant E4K, pH 7.3, 37.0 °C: kcat/Km(Phosphatidylserine) 3.43e+04 M^-1 s^-1
  values for mutant Y56V, pH 7.3, 37.0 °C: kcat/Km(Phosphatidylserine) 1.73e+04 M^-1 s^-1
  values for mutant F66Y, pH 7.3, 37.0 °C: kcat/Km(Phosphatidylserine) 1.59e+04 M^-1 s^-1
  values for mutant Y56T, pH 7.3, 37.0 °C: kcat/Km(Phosphatidylserine) 2.81e+04 M^-1 s^-1
  values for mutant E4Q, pH 7.3, 37.0 °C: kcat/Km(Phosphatidylserine) 6.66e+04 M^-1 s^-1
  values for mutant E4Q/F66Y, pH 7.3, 37.0 °C: kcat/Km(Phosphatidylserine) 1.091e+05 M^-1 s^-1
  values for mutant Y56T/F66Y, pH 7.3, 37.0 °C: kcat/Km(Phosphatidylserine) 1.8e+04 M^-1 s^-1
  values for mutant E4Q/Y56T, pH 7.3, 37.0 °C: kcat/Km(Phosphatidylserine) 4.54e+04 M^-1 s^-1
Bacillus cereus: phospholipase C (EC 3.1.4.3), plc (P09598). Source: Determination of the kinetic parameters for phospholipase C (Bacillus cereus) on different phospholipid substrates using a chromogenic assay based on the quantitation of inorganic phosphate (PMID 9300081).
  - forward direction; cofactor Zn2+; rate law Michaelis-Menten; recombinant; pH 7.3, 37 °C; concentration(unknown compound) 2.5e-09 to 1.5e-08 M, concentration(Zn2+) 0.0001 M, kcat 210 s^-1, Vmax 0.00725 ± 0.001417 mol s^-1 g^-1, Km(Phosphatidylserine) 0.0045 ± 0.001 M, concentration(Phosphatidylserine) 0.001 to 0.006 M

Reaction: H2O + Phosphatidylserine <-> 1,2-Diacyl-sn-glycerol + O-Phospho-L-serine (SABIO-RK)